Curated chemical-gene interactions, Comparative Toxicogenomics Database
Organism: Homo sapiens

The compound binds to protein:
- ABCB1, ABCC1, ABCC4 (PMID 14978246)

Interactions in context:
- ABCB1 protein mutant form binds to the compound (PMID 11027628)
- beryllium fluoride promotes the reaction [ABCB1 protein mutant form binds to the compound] (PMID 11027628)
- Disulfiram inhibits the reaction [the compound binds to ABCB1 protein] (PMID 14978246)
- fluoroaluminum promotes the reaction [ABCB1 protein mutant form binds to the compound] (PMID 11027628)
- Verapamil promotes the reaction [ABCB1 protein mutant form binds to the compound] (PMID 11027628)
- ABCC1 protein binds to the compound (PMID 16156793)
- Disulfiram inhibits the reaction [the compound binds to ABCC1 protein] (PMID 14978246)
- ABCC4 protein binds to the compound (PMID 16156793)
- Disulfiram inhibits the reaction [the compound binds to ABCC4 protein] (PMID 14978246)

Compound: 8-azidoadenosine 5'-triphosphate (MeSH C017040)
